Relations of Homo sapiens SCAF11 in Comparative Toxicogenomics Database, through Pathway Commons
This database curates links between chemicals and genes. Its gene-to-gene pairs are inferred by rule, often only because both genes are linked to the same chemical, so the cited papers may not show a direct effect.

SCAF11 has its state changed by OGA.
SCAF11 is affected by (-)-demecolcine [PMID 23649840]; 17beta-estradiol [PMID 14699072]; 4,4'-sulfonyldiphenol [PMID 31601247]; Copper [PMID 20971185]; Delta(9)-tetrahydrocannabinol [PMID 16597638]; FR900359 [PMID 37730182]; Nicotine [PMID 16949557]; Resveratrol [PMID 23557933]; Selenium [PMID 19244175]; Vincristine [PMID 23649840]; Vitamin E [PMID 19244175]; aflatoxin B1 [PMID 27153756]; all-trans-retinoic acid [PMID 33167477]; aristolochic acid A [PMID 33212167]; benzo[a]pyrene diol epoxide I [PMID 19150397, 26238291]; bisphenol A [PMID 25181051, 34947998, 36232920]; cadmium atom [PMID 35301059]; caffeine [PMID 35688186]; clorgyline [PMID 19691856]; coumarin [PMID 35688186]; crocidolite asbestos [PMID 29523930]; cyclosporin A [PMID 27989131]; enzyme inhibitor [PMID 23301498]; ethyl methanesulfonate [PMID 23649840]; formaldehyde [PMID 23649840].
SCAF11 is affected by fulvestrant [PMID 31601247]; lead diacetate [PMID 22839698]; methyl methanesulfonate [PMID 23649840]; methylmercury chloride [PMID 28001369]; methylparaben [PMID 31745603]; paracetamol [PMID 21420995, 22230336]; quercetin [PMID 35688186]; ribonucleotide; sodium arsenite [PMID 28589171]; tamoxifen [PMID 14699072]; testosterone enanthate [PMID 17440010]; torcetrapib [PMID 23228038]; trichostatin A [PMID 26705709, 28542535]; valproic acid [PMID 23179753, 24383497, 25979313, 27188386, 28001369, 29154799]; zinc protoporphyrin [PMID 22839698].